# Arrb2 (arrestin, beta 2)

Organism: Rattus norvegicus
Source: PhosphoSitePlus regulatory sites

Modified sites with a known effect (4):
- S14 phosphorylation: TRVFKKSsPNCKLTV | function: activity, induced; molecular association, regulation; protein conformation | protein binding: ADRB2 (induced); GRK2 (induced) | note: induces pre-active state | PMID 31948726
- T178 phosphorylation: KVQFAPEtPGPQPSA | function: receptor recycling, inhibited; protein stabilization | process: signaling pathway regulation | note: stabilizes B2R/ARRB2 complexes, receptor recycling to plasma membrane is delayed | PMID 25016018
- T277 phosphorylation: FCKVYTItPLLSDNR | domain Arrestin_C | function: activity, induced; molecular association, regulation; protein conformation | protein binding: ADRB2 (induced); GRK2 (induced) | note: induces pre-active state | PMID 31948726
- T383 phosphorylation: EFDTNYAtDDDIVFE | function: molecular association, regulation; protein conformation | process: signaling pathway regulation | protein binding: ERK2 (induced); ERK1 (induced) | PMID 28169830

Protein type: Adaptor/scaffold
UniProt: P29067
